Melittin-N (gene MELT, UniProt P0DPR9, HMDBP13936); also called MEL-N, MLT

Organism: Apis cerana
Specific function: Main toxin of bee venom with strong hemolytic activity and antimicrobial activity. It has enhancing effects on bee venom phospholipase A2 activity. This amphipathic toxin binds to negatively charged membrane surface and forms pore by inserting into lipid bilayers inducing the leakage of ions and molecules and the enhancement of permeability that ultimately leads to cell lysis. It acts as a voltage-gated pore with higher selectivity for anions over cations. The ion conductance has been shown to be voltage-dependent. Self-association of melittin in membranes is promoted by high ionic strength, but not by the presence of negatively charged lipids. In vivo, intradermal injection into healthy human volunteers produce sharp pain sensation and an inflammatory response. It produces pain by activating primary nociceptor cells directly and indirectly due to its ability to activate plasma membrane phospholipase A2 and its pore-forming activity (By similarity). Shows lower cytotoxicity when tested on E.coli and cancer cell lines than melittin, as well as lower anti-inflammatory properties and lower properties to interact to small unilamellar liposomes (PubMed:24512991).
Domains: Melittin (PF01372)

Gene Ontology
Biological process: ion transport; hemolysis in other organism
Cellular component: other organism cell membrane; extracellular region; pore complex
Molecular function: toxin activity; porin activity; protein kinase inhibitor activity

References
PMID 24512991